Text mining of the figure suggests these Homo sapiens genes: TRPV1, NOS3, ENO4, PRKAA1, PRKAA2, PRKAB1, PRKAB2, PRKAG1, PRKAG2, PRKAG3

Caption: Schematic illustration of the proposed molecular mechanisms by which simvastatin elicits TRPV1-AMPK signaling and in turn activates the autophagy–urea cycle pathway to induce an increase in L-arginine bioavailability, leading to NO production in ECs
Paper: Autophagy–urea cycle pathway is essential for the statin-mediated nitric oxide bioavailability in endothelial cells. Wen-Hua Chen, et al. J Food Drug Anal. 2023;31(3). PMC10629920, F8
Pathway figure: Autophagy–urea cycle pathway is essential for the statin-mediated nitric oxide bioavailability in endothelial cells
